MNXR102358: Phosphatidate phosphatase (18:1(11Z)/18:1(9Z))

Reaction: 1,2-Diacyl-sn-glycerol (1-(11Z)-octadecenoyl,2-(9Z)-octadecenoyl, 18:1(11Z)/18:1(9Z)) (MNXM145566) + phosphate (MNXM9) = 1-(11Z)-octadecenoyl,2-(9Z)-octadecenoyl-sn-glycerol 3-phosphate (MNXM145677) + H2O (WATER)
Not balanced or not checked.
Compounds:
- 1,2-Diacyl-sn-glycerol (1-(11Z)-octadecenoyl,2-(9Z)-octadecenoyl, 18:1(11Z)/18:1(9Z)) (MNXM145566; biggM:12dgr18111Z1819Z)
- phosphate (MNXM9; chebi:43474), HO4P, charge -2, SMILES [H]OP(=O)([O-])[O-]
- 1-(11Z)-octadecenoyl,2-(9Z)-octadecenoyl-sn-glycerol 3-phosphate (MNXM145677; biggM:pa18111Z1819Z)
- H2O (WATER; mnx:WATER), H2O, charge 0, SMILES [H]O[H]

The same reaction in each source database:
- BiGG PAPA18111Z1819Z (Phosphatidate phosphatase (18:1(11Z)/18:1(9Z))): Phosphate + 1,2-Diacyl-sn-glycerol (1-(11Z)-octadecenoyl,2-(9Z)-octadecenoyl, 18:1(11Z)/18:1(9Z)) = H2O H2O + 1-(11Z)-octadecenoyl,2-(9Z)-octadecenoyl-sn-glycerol 3-phosphate
- BiGG PAPA18111Z1819Zh (Phosphatidate phosphatase (18:1(11Z)/18:1(9Z)), chloroplast): 1,2-Diacyl-sn-glycerol (1-(11Z)-octadecenoyl,2-(9Z)-octadecenoyl, 18:1(11Z)/18:1(9Z)) + Phosphate = H2O H2O + 1-(11Z)-octadecenoyl,2-(9Z)-octadecenoyl-sn-glycerol 3-phosphate
- ModelSEED rxn35003 (phosphatidate phosphatase (18:1(11Z)/18:1(9Z)); R_PAPA18111Z1819Z): H2O + 1-(11Z)-octadecenoyl,2-(9Z)-octadecenoyl-sn-glycerol 3-phosphate = Phosphate + 1,2-Diacyl-sn-glycerol (1-(11Z)-octadecenoyl,2-(9Z)-octadecenoyl, 18:1(11Z)/18:1(9Z))
- ModelSEED rxn35004 (phosphatidate phosphatase (18:1(11Z)/18:1(9Z)), chloroplast; R_PAPA18111Z1819Zh; phosphatidate phosphatase (18:1(11Z)/18:1(9Z))): H2O + 1-(11Z)-octadecenoyl,2-(9Z)-octadecenoyl-sn-glycerol 3-phosphate = Phosphate + 1,2-Diacyl-sn-glycerol (1-(11Z)-octadecenoyl,2-(9Z)-octadecenoyl, 18:1(11Z)/18:1(9Z))
